A lipid-related gene of Arabidopsis thaliana (LIPID MAPS Proteome Database).

GO function: peptidase activity (IEA)
Domains: Bifunctional inhibitor/plant lipid transfer protein/seed storage helical domain

The entry described above is LTPG9, Bifunctional inhibitor/lipid-transfer protein/seed storage 2S albumin superfamily protein (Arabidopsis thaliana).